# LL-2,6-diaminoheptanedioate 2-epimerase
KEGG reaction R02735

[Equation]
LL-2,6-Diaminoheptanedioate <=> meso-2,6-Diaminoheptanedioate

[Compounds]
LL-2,6-Diaminoheptanedioate (C00666, C7H14N2O4)
meso-2,6-Diaminoheptanedioate (C00680, C7H14N2O4)

[Substrate-product pairs]
LL-2,6-Diaminoheptanedioate / meso-2,6-Diaminoheptanedioate (RC00302)

[Pathways]
Lysine biosynthesis (map00300)
D-Amino acid metabolism (map00470)
Metabolic pathways (map01100)
Biosynthesis of secondary metabolites (map01110)
Microbial metabolism in diverse environments (map01120)
Biosynthesis of amino acids (map01230)

[Modules]
Lysine biosynthesis, succinyl-DAP pathway, aspartate => lysine (M00016)
Lysine biosynthesis, acetyl-DAP pathway, aspartate => lysine (M00525)
Lysine biosynthesis, DAP aminotransferase pathway, aspartate => lysine (M00527)

[Enzymes]
diaminopimelate epimerase (EC 5.1.1.7)

[Orthologs]
diaminopimelate epimerase (dapF, K01778): Arabidopsis AT3G53580; E. coli dapF

[Cross-references]
RHEA: 15396
